Cytochromes-B (cpd26780) in ModelSEED biochemistry

formula C34H30FeN4O4R, charge 0; SMILES [*][Fe]123[n]4c5c(C)c(C=C)c4C=C4C(C)=C(C=C)C(=[N+]41)C=c1c(C)c(CCC(=O)[O-])c([n]12)=CC1=[N+]3C(=C5)C(C)=C1CCC(=O)[O-]

MetaCyc Cytochromes-B

Formed in:
- Acceptor + Cytochromes-B-Reduced <=> Cytochromes-B + Donor-H2 (rxn19352)
- Cytochromes-B-Reduced + Cytochromes-D <=> Cytochromes-B + Cytochromes-D-Reduced (rxn19355)
Consumed in:
- Cytochromes-B + Red-Menaquinol-8-Oxidoreductases <=> Cytochromes-B-Reduced + Ox-Menaquinone-8-Oxidoreductases (rxn20186)
- Cytochromes-B + Red-Ubiquinol-8-Oxidoreductases <=> Cytochromes-B-Reduced + Ox-Ubiquinone-8-Oxidoreductases (rxn27402)
- Cytochromes-B + Red-Demethylmenaquinol-Oxidoreductases <=> Cytochromes-B-Reduced + Ox-Demethylmenaquinone-Oxidoreductases (rxn27831)